OptFlux repository model iCce806: Reactions with no subsystem
Organism: an organism that the file does not name
6 reactions and 54 genes.

- 2 ferredoxin reduced form 2Fe 2S type + 2 H+ + Plastoquinone 9 → 2 ferredoxin oxidixed form 2Fe 2S type + Plastoquinol 9 in the cytosol. cyclic reaction around PSI, no gene assigned.
- 4 ferredoxin oxidixed form 2Fe 2S type [cytosol] + 4 Plastocyanin reduced form CuX [cytosol] + 4 Photosystem I photon [extracellular] → 4 ferredoxin reduced form 2Fe 2S type [cytosol] + 4 Plastocyanin oxidized form CuX [cytosol]. photosystem I Reaction, encoded by (cce_0989 and cce_0990 and cce_1747 and cce_1341 and cce_4325 and cce_1290 and cce_1289 and cce_0400 and cce_3963 and cce_4273) or (cce_0989 and cce_0990 and cce_1747 and cce_1341 and cce_4325 and cce_1290 and cce_1289 and cce_0999 and cce_3964 and cce_4273) or (cce_0989 and cce_0990 and cce_1747 and cce_1341 and cce_4325 and cce_1290 and cce_1289 and cce_0999 and cce_3963 and cce_4273) or (cce_0989 and cce_0990 and cce_1747 and cce_1341 and cce_4325 and cce_1290 and cce_1289 and cce_0400 and cce_3964 and cce_4273).
- 2 ferredoxin reduced form 2Fe 2S type + H+ + NADP+ → 2 ferredoxin oxidixed form 2Fe 2S type + Nicotinamide adenine dinucleotide phosphate reduced in the cytosol. ferredoxin NADP reductase (EC 1.18.1.2), encoded by (cce_1665 and cce_0994) or (cce_0654 and cce_0994) or (cce_1607 and cce_0994) or (cce_1606 and cce_0994) or (cce_3176 and cce_0994) or (cce_0571 and cce_0994) or (cce_2106 and cce_0994) or (cce_2108 and cce_0994).
- 4 H+ [cytosol] + 4 Plastocyanin oxidized form CuX [cytosol] + 2 Plastoquinol 9 [cytosol] → 8 H [extracellular] + 4 Plastocyanin reduced form CuX [cytosol] + 2 Plastoquinone 9 [cytosol]. plastoquinone plastocyanine oxidoreductase, encoded by (cce_2959 and cce_1383 and cce_2958 and cce_1384 and cce_0590 and cce_3265 and cce_2791) or (cce_2959 and cce_1383 and cce_3410 and cce_1384 and cce_0590 and cce_3265 and cce_2791).
- 2 H2O [extracellular] + 4 H+ [cytosol] + 4 Photosystem II photon [extracellular] + 2 Plastoquinone 9 [cytosol] → 4 H [extracellular] + O2 [extracellular] + 2 Plastoquinol 9 [cytosol]. photosystem II reaction, encoded by (cce_3633 and cce_1599 and cce_2792 and cce_3501 and cce_1837 and cce_0659 and cce_0660 and cce_1307 and cce_0860 and cce_3394 and cce_4518 and cce_2572 and cce_0804 and cce_0392 and cce_2625 and cce_2955 and cce_1526 and cce_4680) or (cce_3633 and cce_1599 and cce_2792 and cce_3501 and cce_1837 and cce_0659 and cce_2485 and cce_1307 and cce_0860 and cce_3394 and cce_4518 and cce_2572 and cce_0804 and cce_0392 and cce_2625 and cce_2955 and cce_1526 and cce_4680) or (cce_3633 and cce_1599 and cce_2792 and cce_3411 and cce_1837 and cce_0659 and cce_0660 and cce_1307 and cce_0860 and cce_3394 and cce_4518 and cce_2572 and cce_0804 and cce_0392 and cce_2625 and cce_2955 and cce_1526 and cce_4680) or (cce_3633 and cce_1599 and cce_2792 and cce_3411 and cce_1837 and cce_0659 and cce_2485 and cce_1307 and cce_0860 and cce_3394 and cce_4518 and cce_2572 and cce_0804 and cce_0392 and cce_2625 and cce_2955 and cce_1526 and cce_4680) or (cce_3633 and cce_1599 and cce_2792 and cce_0267 and cce_1837 and cce_0659 and cce_0660 and cce_1307 and cce_0860 and cce_3394 and cce_4518 and cce_2572 and cce_0804 and cce_0392 and cce_2625 and cce_2955 and cce_1526 and cce_4680) or (cce_3633 and cce_1599 and cce_2792 and cce_0267 and cce_1837 and cce_0659 and cce_2485 and cce_1307 and cce_0860 and cce_3394 and cce_4518 and cce_2572 and cce_0804 and cce_0392 and cce_2625 and cce_2955 and cce_1526 and cce_4680) or (cce_3633 and cce_1599 and cce_2792 and cce_3477 and cce_1837 and cce_0659 and cce_0660 and cce_1307 and cce_0860 and cce_3394 and cce_4518 and cce_2572 and cce_0804 and cce_0392 and cce_2625 and cce_2955 and cce_1526 and cce_4680) or (cce_3633 and cce_1599 and cce_2792 and cce_0636 and cce_1837 and cce_0659 and cce_0660 and cce_1307 and cce_0860 and cce_3394 and cce_4518 and cce_2572 and cce_0804 and cce_0392 and cce_2625 and cce_2955 and cce_1526 and cce_4680) or (cce_3633 and cce_1599 and cce_2792 and cce_3477 and cce_1837 and cce_0659 and cce_2485 and cce_1307 and cce_0860 and cce_3394 and cce_4518 and cce_2572 and cce_0804 and cce_0392 and cce_2625 and cce_2955 and cce_1526 and cce_4680) or (cce_3633 and cce_1599 and cce_2792 and cce_0636 and cce_1837 and cce_0659 and cce_2485 and cce_1307 and cce_0860 and cce_3394 and cce_4518 and cce_2572 and cce_0804 and cce_0392 and cce_2625 and cce_2955 and cce_1526 and cce_4680).
- 4 Cytochrome c6 oxidized form FeX [cytosol] + 4 H+ [cytosol] + 2 Plastoquinol 9 [cytosol] → 4 Cytochrome c6 reduced form FeX [cytosol] + 8 H [extracellular] + 2 Plastoquinone 9 [cytosol]. plastoquinone cytochrome c oxidoreductase, encoded by (cce_2959 and cce_1383 and cce_2958 and cce_1384 and cce_0589 and cce_3265 and cce_2791) or (cce_2959 and cce_1383 and cce_3410 and cce_1384 and cce_0589 and cce_3265 and cce_2791) or (cce_2959 and cce_1383 and cce_3410 and cce_1384 and cce_1107 and cce_3265 and cce_2791) or (cce_2959 and cce_1383 and cce_3410 and cce_1384 and cce_1107 and cce_3265 and cce_2791).